dhx9 (ZFIN:ZDB-GENE-070912-171)
GO-CAM causal activity model. Organism: Danio rerio.

Annotated activities:
- dhx9 acts causally upstream of or within response to virus [PMID 25972544]